UBP5 (SGD:S000000946)
GO-CAM causal activity model. Organism: Saccharomyces cerevisiae S288C.

Annotated activities:
- UBP5 has cysteine-type deubiquitinase activity [author statement supported by traceable reference: PMID 8982460]
- UBP5 acts in protein deubiquitination [author statement supported by traceable reference: PMID 8982460]
- UBP5 has zinc ion binding [automatically integrated combinatorial: PMID 30358795]
Other statements:
- UBP5 (located in cellular bud neck) [direct assay: PMID 17145966]
- UBP5 (located in incipient cellular bud site) [direct assay: PMID 17145966]